Anti-cancer effect of retinoic acid signaling in CRC occurs via decreased growth of ALDH+ colon cancer stem cells and increased differentiation of stem cells
The anti-cancer effect of retinoic acid signaling in CRC occurs via decreased growth of ALDH+ colon cancer stem cells and increased differentiation of stem cells. Shirin R. Modarai, et al. Oncotarget. 2018 Oct 5;9(78):34658-34669. PMC6205182, F7

In the conversion of retinol to retinal a feedback regulatory mechanism normally maintains homeostatic levels of ALDH (the enzyme that metabolizes retinal into all-trans retinoic acid - ATRA). Through this mechanism, ALDH levels are tightly controlled by intracellular levels of retinoic acid agonists, particularly ATRA []. Intracellular ATRA levels are maintained by the enzyme CYP26A1 which catalyzes ATRA degradation. Specifically, RA signaling regulates ALDH via the binding of ATRA to retinoic acid receptors RXR and RAR that transcriptionally control ALDH gene expression. In tumor cells, several components of this pathway are increased, including ALDH, CYP26A1 and CtBP1. Increased ALDH in tumors can be explained by the feedback mechanism whereby increased CYP26A1 enzyme activity leads to ATRA degradation, and decreased ATRA levels then lead to increased ALDH via feedback controls. Specifically, decreased ATRA leads to less RA signaling through RXR- and RAR-based transcriptional control of ALDH. Moreover, we found that tumor cells have increased CtBP1, which acts as a transcriptional repressor of the RAR/RXR/RARE transcriptional complex. Transcriptional repression by CtBP1 not only leads to increased ALDH expression, but also up-regulates expression of genes that promote cell cycling.

Automatic matches of the figure's words to Homo sapiens gene names (unchecked): ALDH1A1, ALDH7A1, RARG, ALDH3B1, ALDH1A2, RARB, ALDH1A3, ALDH3A1, ALDH5A1, ALDH9A1, ALDH2, CYP26A1, RARA, ALDH3A2
